MNXR135865: Lysophospholipase L2 (2-acylglycerophosphotidate, n-C18:1)

Reaction: 2-octadec-11-enoyl-sn-glycerol 3-phosphate + H2O = octadecenoate + sn-glycerol 3-phosphate
Not balanced or not checked.
Compounds:
- 2-octadec-11-enoyl-sn-glycerol 3-phosphate (MNXM5480; biggM:2odec11eg3p)
- H2O (WATER; mnx:WATER), H2O, charge 0, SMILES [H]O[H]
- octadecenoate (MNXM65309; chebi:78049), CO2*, charge -1, SMILES [*]C(=O)[O-]
- sn-glycerol 3-phosphate (MNXM66; chebi:57597), C3H7O6P, charge -2, SMILES O=P([O-])([O-])OC[C@H](O)CO
EC numbers: 3.1.1.5 (lysophospholipase)

The same reaction in each source database:
- ModelSEED rxn08823 (Lysophospholipase L2 (2-acylglycerophosphotidate, n-C18:1); LPLIPAL2A181): H2O + 2-octadec-11-enoyl-sn-glycerol 3-phosphate = 2 H+ + Glycerol-3-phosphate + octadecenoate
